PIAS4 (Homo sapiens): relations recorded in Comparative Toxicogenomics Database

PIAS4 is affected by 4,4'-sulfonyldiphenol [PMID 31601247]; Nor-9-carboxy-delta9-THC [PMID 30521419]; Selenium [PMID 19244175]; Vitamin E [PMID 19244175]; aflatoxin B1 [PMID 28458013]; atrazine [PMID 22378314]; cobalt dichloride [PMID 19376846]; dicrotophos [PMID 28302478]; doxorubicin [PMID 29803840]; urethane [PMID 28818685]; valproic acid [PMID 29154799].